Pkd1: innate immunity interactions
Curated in InnateDB. Organism: Mus musculus.

Zfp322a interacts with Pkd1 (physical association; Pkd1 dna). chromatin immunoprecipitation array, embryonic stem cell line, PMID 24550733